Pathway figure: Synthesis pathway of ceramide
Paper: Ceramide in Cystic Fibrosis: A Potential New Target for Therapeutic Intervention. Gabriella Wojewodka, et al. J Lipids. 2011;2011:674968. PMC3066841, F1
Candidate Homo sapiens genes, from OCR of the figure and alias matching: AGXT

Caption: Synthesis pathway of ceramide. There exist two pathways for ceramide synthesis: de novo pathway and recycling pathway. The de novo pathway occurs in the endoplasmic reticulum while the recycling pathway occurs in vesicular and cell membranes.
